Pathway figure: Notch Signaling Pathway Contributes to Angiogenesis and Tumor Immunity in Breast Cancer
Paper: The Notch Signaling Pathway Contributes to Angiogenesis and Tumor Immunity in Breast Cancer. Nina Jiang, et al. Breast Cancer (Dove Med Press). 2022;14:291-309. PMC9526507, F3
Possible Homo sapiens genes, matched automatically to the figure's text: CD274, PDCD1LG2, PDCD1, RPL17, FOXP3, NOTCH1, NOTCH2, NOTCH3, NOTCH4, HES1, GATD3

Caption: (A) The mechanism of PD-1/PD-L1 signaling pathway and its role in T cells; (B)Relationship between immune cells and Notch signaling pathway in breast cancer: ① Notch signaling mediates the anti-tumor effect of IFN-γ secretion by NK cells on breast cancer. ② Notch pathway activation promotes the secretion of INF-γ by CD4+ T cells to produce pro-cancer effects. ③ Notch pathway promotes SLEC differentiation of CD8+ T cells through the Hes1-PTEN axis, thus affecting the development of breast cancer. ④ Notch pathway increases the percentage of Treg cells by upregulating the expression of FOXP3, which in turn affects the development of breast cancer. ⑤ Notch pathway activation upregulates the expression of PD-1/PD-L1, which leads to immune escape from breast cancer. ⑥ Notch pathway upregulates HES1 expression to promote T-cell development, which in turn affects the development of breast cancer. ⑦ Silencing of the Notch pathway promotes the polarization level of M2 and down-regulates the polarization level of M1, which in turn affects the development of breast cancer.
